Equation: sulfite + O2 + H2O = sulfate + H2O2
Left side:
- sulfite: CHEBI:17359; formula O3S, charge -2; SMILES O=S([O-])[O-]
- O2 [dioxygen]: CHEBI:15379; formula O2, charge 0; SMILES O=O
- H2O [water]: CHEBI:15377; formula H2O, charge 0; SMILES O
Right side:
- sulfate: CHEBI:16189; formula O4S, charge -2; SMILES O=S(=O)([O-])[O-]
- H2O2 [hydrogen peroxide]: CHEBI:16240; formula H2O2, charge 0; SMILES OO
Reaction SMILES (left to right): O=S([O-])[O-].O=O.[H]O[H]>>O=S(=O)([O-])[O-].[H]OO[H]
Status: approved, chemically balanced.

Enzymes curated in Swiss-Prot (7 proteins, 7 organisms):
- Arabidopsis thaliana (Mouse-ear cress): SOX (Q9S850; experimental; PMID:11598126)
- Drosophila melanogaster (Fruit fly): shop (Q9VWP4; experimental; PMID:30158546)
- Homo sapiens (Human): SUOX (P51687; physiological direction left-to-right; experimental; PMID:23163752)
- Gallus gallus (Chicken): SUOX (P07850; physiological direction left-to-right; curator inference; PMID:2687265)
- Macaca fascicularis (Crab-eating macaque) (Cynomolgus monkey): SUOX (Q60HD0; physiological direction left-to-right; by similarity)
- Mus musculus (Mouse): Suox (Q8R086; physiological direction left-to-right; by similarity)
- Rattus norvegicus (Rat): Suox (Q07116; physiological direction left-to-right; curator inference; PMID:8276806)

Literature: PMID:10555573, PMID:3401455, PMID:1190778, PMID:12832761, PMID:29549261, PMID:10350486, PMID:17459792, PMID:2548601

Enzyme classification: EC 1.8.3.1, sulfite oxidase
Gene Ontology function: GO:0008482 sulfite oxidase activity
Cross-references: Reactome R-HSA-1614544.4; MetaCyc SULFITE-OXIDASE-RXN; KEGG R00533
Rhea entry RHEA:24600.
